butyrylcholine
Macaca fascicularis, Comparative Toxicogenomics Database, MeSH C017100

Interactions in context:
- BCHE protein results in increased hydrolysis of butyrylcholine (PMID 4985882)
- Succinylcholine inhibits the reaction [BCHE protein results in increased hydrolysis of butyrylcholine] (PMID 4985882)
